UBXN2B (UBX domain protein 2B)
Signalling relations curated in SPIKE. Organism: Homo sapiens.

- Interacts with: LOC440264 (Y2H) [PMID 12674497]; PABPC1 [PMID 16556936]; YBX1 (Y2H) [PMID 12674497]; EIF4G1 [PMID 16556936]; PSMA1 (Y2H) [PMID 16189514]; YWHAH [PMID 16902409]; RADIL (IP) [PMID 17353931]; NUP43 (Y2H) [PMID 12674497]; PSMC5 (Y2H) [PMID 12674497]; UBE2I [PMID 12674497]; SYNCRIP (Y2H) [PMID 12674497]; SPPL3 (Y2H) [PMID 12674497]; CDK5R1 (IP) [PMID 17353931]; UBXN2B (Y2H) [PMID 12674497]; UBXN2B (Y2H) [PMID 12674497]